BioModels MODEL0403888565: Nutsch2005_phototaxis_noncyc_spontaneous (part 5 of 6)

Publication: PMID 17708428

A quantitative model of the switch cycle of an archaeal flagellar motor and its sensory control, Nutsch et al, Biophys. J. 2005 ( 16192281 ) and del Rosario et al, IET Syst. Biol. 2007 17708428 . This is the non-cyclic model for spontaneous simulations used in creating Figure 5C of del Rosario 2007. The value plotted in the figure is ks*A_43(t)/max(ks*A_43(t)), where ks is a model parameter. In the figure, the asymmetric model with 10% and 50% increase in parameter R_cw are compared with data for spontaneous, repellent and attractant stimuli.
There are 5 SBML models provided:
spontaneous simulations (all light parameters Iuv, Ibl and Ior are zero)
repellent dark (sensor via SRII but with Ibl = 0)
repellent light (sensor via SRII)
attractant dark (sensor via SRI but with Iuv=Ior=0)
attractant light (sensor via SRI)
The 5 SBML files are "symmetric" models since the parameters in the clockwise and counter-clockwise directions are equal. For the asymmetric simulations in Figure 5c, parameter R_cw must be increased 10% and 50%.
We provide the following Matlab code to plot figure 5c using the Systems Biology Toolbox:
---- begining of Matlab code
myodeoptions = odeset('AbsTol', 1e-10, 'RelTol', 1e-8);
dark1 = linspace(0, 2, 1000);
lighton = linspace(2, 2+0.02, 100);
dark2 = linspace(2+0.02, 60, 1000)
%for spontaneous, no need to separate since all dark
tspan = [dark1,lighton(2:end),dark2(2:end)];
sbmodspont = SBmodel('Nutsch2005_phototaxis_noncyc_spont.xml');
sbmodrepdark = SBmodel('Nutsch2005_phototaxis_noncyc_rep_dark.xml');
sbmodreplight = SBmodel('Nutsch2005_phototaxis_noncyc_rep_light.xml');
sbmodattdark = SBmodel('Nutsch2005_phototaxis_noncyc_att_dark.xml');
sbmodattlight = SBmodel('Nutsch2005_phototaxis_noncyc_att_light.xml');
R_cw_nominal = SBparameters(sbmodspont, 'R_cw');
R_cw_10inc = R_cw_nominal + 0.1*R_cw_nominal;
R_cw_50inc = R_cw_nominal + 0.5*R_cw_nominal;
sbmodspont10 = SBparameters(sbmodspont, 'R_cw', R_cw_10inc);
sbmodspont50 = SBparameters(sbmodspont, 'R_cw', R_cw_50inc);
clear sbmodspont
sbmodrepdark10 = SBparameters(sbmodrepdark, 'R_cw', R_cw_10inc);
sbmodreplight10 = SBparameters(sbmodreplight, 'R_cw', R_cw_10inc);
sbmodrepdark50 = SBparameters(sbmodrepdark, 'R_cw', R_cw_50inc);
sbmodreplight50 = SBparameters(sbmodreplight, 'R_cw', R_cw_50inc);
clear sbmodrepdark sbmodreplight
sbmodattdark10 = SBparameters(sbmodattdark, 'R_cw', R_cw_10inc);
sbmodattlight10 = SBparameters(sbmodattlight, 'R_cw', R_cw_10inc);
sbmodattdark50 = SBparameters(sbmodattdark, 'R_cw', R_cw_50inc);
sbmodattlight50 = SBparameters(sbmodattlight, 'R_cw', R_cw_50inc);
clear sbmodattdark sbmodattlight
%Asymmetric Spontaneous Simulations, 10% increase in parameter R_cw
sboutput_spont_Rcw10 = SBsimulate(sbmodspont10, 'ode15s', tspan, [], myodeoptions);
%Asymmetric Spontaneous Simulations, 50% increase in parameter R_cw
sboutput_spont_Rcw50 = SBsimulate(sbmodspont50, 'ode15s', tspan, [], myodeoptions);
%Asymmetric Repellent Simulations, 10% increase in parameter R_cw
sboutput_rep_dark1_Rcw10 = SBsimulate(sbmodrepdark10, 'ode15s', dark1, [], myodeoptions);
initcondafterdark1 = sboutput_rep_dark1_Rcw10.statevalues(end,:);
sboutput_rep_light_Rcw10 = SBsimulate(sbmodreplight10, 'ode15s', lighton, initcondafterdark1, myodeoptions);
initcondafterlight = sboutput_rep_light_Rcw10.statevalues(end,:);
sboutput_rep_dark2_Rcw10 = SBsimulate(sbmodrepdark10, 'ode15s', dark2, initcondafterlight, myodeoptions);
%Asymmetric Repellent Simulations, 50% increase in parmaeter R_cw
sboutput_rep_dark1_Rcw50 = SBsimulate(sbmodrepdark50, 'ode15s', dark1, [], myodeoptions);
initcondafterdark1 = sboutput_rep_dark1_Rcw50.statevalues(end,:);
sboutput_rep_light_Rcw50 = SBsimulate(sbmodreplight50, 'ode15s', lighton, initcondafterdark1, myodeoptions);
initcondafterlight = sboutput_rep_light_Rcw50.statevalues(end,:);
sboutput_rep_dark2_Rcw50 = SBsimulate(sbmodrepdark50, 'ode15s', dark2, initcondafterlight, myodeoptions);
%Asymmetric Attractant Simulations, 10% increase in parameter R_cw
sboutput_att_dark1_Rcw10 = SBsimulate(sbmodattdark10, 'ode15s', dark1, [], myodeoptions);
initcondafterdark1 = sboutput_att_dark1_Rcw10.statevalues(end,:);
sboutput_att_light_Rcw10 = SBsimulate(sbmodattlight10, 'ode15s', lighton, initcondafterdark1, myodeoptions);
initcondafterlight = sboutput_att_light_Rcw10.statevalues(end,:);
sboutput_att_dark2_Rcw10 = SBsimulate(sbmodattdark10, 'ode15s', dark2, initcondafterlight, myodeoptions);
%Asymmetric Attractant Simulations, 50% increase in parameter R_cw
sboutput_att_dark1_Rcw50 = SBsimulate(sbmodattdark50, 'ode15s', dark1, [], myodeoptions);
initcondafterdark1 = sboutput_att_dark1_Rcw50.statevalues(end,:);
sboutput_att_light_Rcw50 = SBsimulate(sbmodattlight50, 'ode15s', lighton, initcondafterdark1, myodeoptions);
initcondafterlight = sboutput_att_light_Rcw50.statevalues(end,:);
sboutput_att_dark2_Rcw50 = SBsimulate(sbmodattdark50, 'ode15s', dark2, initcondafterlight, myodeoptions);
A44cwindex = stateindexSB(sbmodspont10, 'A_cw43');
A44ccwindex = stateindexSB(sbmodspont10, 'A_ccw43');
ks_cw = SBparameters(sbmodspont10, 'ks_cw');
ks_cc = SBparameters(sbmodspont10, 'ks_cc');
yfig5cspontRcw10 = (sboutput_spont_Rcw10.statevalues(:, A44cwindex)*ks_cw + sboutput_spont_Rcw10.statevalues(:, A44ccwindex)*ks_cc) / ...
max(sboutput_spont_Rcw10.statevalues(:, A44cwindex)*ks_cw + sboutput_spont_Rcw10.statevalues(:, A44ccwindex)*ks_cc);
yfig5cspontRcw50 = (sboutput_spont_Rcw50.statevalues(:, A44cwindex)*ks_cw + sboutput_spont_Rcw50.statevalues(:, A44ccwindex)*ks_cc) / ...
max(sboutput_spont_Rcw50.statevalues(:, A44cwindex)*ks_cw + sboutput_spont_Rcw50.statevalues(:, A44ccwindex)*ks_cc);
A44cwindex = stateindexSB(sbmodrepdark10, 'A_cw43');
A44ccwindex = stateindexSB(sbmodrepdark10, 'A_ccw43');
ks_cw = SBparameters(sbmodrepdark10, 'ks_cw');
ks_cc = SBparameters(sbmodrepdark10, 'ks_cc');
tfig5crepRcw10 = [sboutput_rep_dark1_Rcw10.time(:)', sboutput_rep_light_Rcw10.time(:)', sboutput_rep_dark2_Rcw10.time(:)'];
A44cwrepRcw10 = [sboutput_rep_dark1_Rcw10.statevalues(:, A44cwindex);
sboutput_rep_light_Rcw10.statevalues(:, A44cwindex);
sboutput_rep_dark2_Rcw10.statevalues(:, A44cwindex)];
A44ccwrepRcw10 = [sboutput_rep_dark1_Rcw10.statevalues(:, A44ccwindex);
sboutput_rep_light_Rcw10.statevalues(:, A44ccwindex);
sboutput_rep_dark2_Rcw10.statevalues(:, A44ccwindex)];
yfig5crepRcw10 = (A44cwrepRcw10*ks_cw + A44ccwrepRcw10*ks_cc) / ...
max(A44cwrepRcw10*ks_cw + A44ccwrepRcw10*ks_cc);
tfig5crepRcw50 = [sboutput_rep_dark1_Rcw50.time(:)', sboutput_rep_light_Rcw50.time(:)', sboutput_rep_dark2_Rcw50.time(:)'];
A44cwrepRcw50 = [sboutput_rep_dark1_Rcw50.statevalues(:, A44cwindex);
sboutput_rep_light_Rcw50.statevalues(:, A44cwindex);
sboutput_rep_dark2_Rcw50.statevalues(:, A44cwindex)];
A44ccwrepRcw50 = [sboutput_rep_dark1_Rcw50.statevalues(:, A44ccwindex);
sboutput_rep_light_Rcw50.statevalues(:, A44ccwindex);
sboutput_rep_dark2_Rcw50.statevalues(:, A44ccwindex)];
yfig5crepRcw50 = (A44cwrepRcw50*ks_cw + A44ccwrepRcw50*ks_cc) / ...
max(A44cwrepRcw50*ks_cw + A44ccwrepRcw50*ks_cc);
A44cwindex = stateindexSB(sbmodattdark10, 'A_cw43');
A44ccwindex = stateindexSB(sbmodattdark10, 'A_ccw43');
ks_cw = SBparameters(sbmodattdark10, 'ks_cw');
ks_cc = SBparameters(sbmodattdark10, 'ks_cc');
tfig5cattRcw10 = [sboutput_att_dark1_Rcw10.time(:)', sboutput_att_light_Rcw10.time(:)', sboutput_att_dark2_Rcw10.time(:)'];
A44cwattRcw10 = [sboutput_att_dark1_Rcw10.statevalues(:, A44cwindex);
sboutput_att_light_Rcw10.statevalues(:, A44cwindex);
sboutput_att_dark2_Rcw10.statevalues(:, A44cwindex)];
A44ccwattRcw10 = [sboutput_att_dark1_Rcw10.statevalues(:, A44ccwindex);
sboutput_att_light_Rcw10.statevalues(:, A44ccwindex);
sboutput_att_dark2_Rcw10.statevalues(:, A44ccwindex)];
yfig5cattRcw10 = (A44cwattRcw10*ks_cw + A44ccwattRcw10*ks_cc) / ...
max(A44cwattRcw10*ks_cw + A44ccwattRcw10*ks_cc);
tfig5cattRcw50 = [sboutput_att_dark1_Rcw50.time(:)', sboutput_att_light_Rcw50.time(:)', sboutput_att_dark2_Rcw50.time(:)'];
A44cwattRcw50 = [sboutput_att_dark1_Rcw50.statevalues(:, A44cwindex);
sboutput_att_light_Rcw50.statevalues(:, A44cwindex);
sboutput_att_dark2_Rcw50.statevalues(:, A44cwindex)];
A44ccwattRcw50 = [sboutput_att_dark1_Rcw50.statevalues(:, A44ccwindex);
sboutput_att_light_Rcw50.statevalues(:, A44ccwindex);
sboutput_att_dark2_Rcw50.statevalues(:, A44ccwindex)];
yfig5cattRcw50 = (A44cwattRcw50*ks_cw + A44ccwattRcw50*ks_cc) / ...
max(A44cwattRcw50*ks_cw + A44ccwattRcw50*ks_cc);
figure
plot(tfig5crepRcw10, yfig5crepRcw10, 'y', 'linewidth', 2)
hold on
plot(tfig5crepRcw50, yfig5crepRcw50, 'k')
legend('R_{cw} increased 10%', 'R_{cw} increased 50%')
plot(sboutput_spont_Rcw10.time, yfig5cspontRcw10, 'y', 'linewidth', 2)
plot(sboutput_spont_Rcw50.time, yfig5cspontRcw50, 'k')
plot(tfig5cattRcw10, yfig5cattRcw10, 'y', 'linewidth', 2)
plot(tfig5cattRcw50, yfig5cattRcw50, 'k')
grid on
myaxis = axis; axis([0 60 0 1.2])
text(1, 1.1, 'repellent'); text(10, 1.1, 'spontaneous'); text(25, 1.1, 'attractant')
xlabel('time, s'); ylabe

575. Aconfchange_cw21: A_cw21 => A_cw22
   rate = A_cw21 * (44 - 21) * ks_cw
   with ks_cw = 7
576. Aconfchange_ccw21: A_ccw21 => A_ccw22
   rate = A_ccw21 * (44 - 21) * ks_cc
   with ks_cc = 7
577. Aconfchange_cw22: A_cw22 => A_cw23
   rate = A_cw22 * (44 - 22) * ks_cw
   with ks_cw = 7
578. Aconfchange_ccw22: A_ccw22 => A_ccw23
   rate = A_ccw22 * (44 - 22) * ks_cc
   with ks_cc = 7
579. Aconfchange_cw23: A_cw23 => A_cw24
   rate = A_cw23 * (44 - 23) * ks_cw
   with ks_cw = 7
580. Aconfchange_ccw23: A_ccw23 => A_ccw24
   rate = A_ccw23 * (44 - 23) * ks_cc
   with ks_cc = 7
581. Aconfchange_cw24: A_cw24 => A_cw25
   rate = A_cw24 * (44 - 24) * ks_cw
   with ks_cw = 7
582. Aconfchange_ccw24: A_ccw24 => A_ccw25
   rate = A_ccw24 * (44 - 24) * ks_cc
   with ks_cc = 7
583. Aconfchange_cw25: A_cw25 => A_cw26
   rate = A_cw25 * (44 - 25) * ks_cw
   with ks_cw = 7
584. Aconfchange_ccw25: A_ccw25 => A_ccw26
   rate = A_ccw25 * (44 - 25) * ks_cc
   with ks_cc = 7
585. Aconfchange_cw26: A_cw26 => A_cw27
   rate = A_cw26 * (44 - 26) * ks_cw
   with ks_cw = 7
586. Aconfchange_ccw26: A_ccw26 => A_ccw27
   rate = A_ccw26 * (44 - 26) * ks_cc
   with ks_cc = 7
587. Aconfchange_cw27: A_cw27 => A_cw28
   rate = A_cw27 * (44 - 27) * ks_cw
   with ks_cw = 7
588. Aconfchange_ccw27: A_ccw27 => A_ccw28
   rate = A_ccw27 * (44 - 27) * ks_cc
   with ks_cc = 7
589. Aconfchange_cw28: A_cw28 => A_cw29
   rate = A_cw28 * (44 - 28) * ks_cw
   with ks_cw = 7
590. Aconfchange_ccw28: A_ccw28 => A_ccw29
   rate = A_ccw28 * (44 - 28) * ks_cc
   with ks_cc = 7
591. Aconfchange_cw29: A_cw29 => A_cw30
   rate = A_cw29 * (44 - 29) * ks_cw
   with ks_cw = 7
592. Aconfchange_ccw29: A_ccw29 => A_ccw30
   rate = A_ccw29 * (44 - 29) * ks_cc
   with ks_cc = 7
593. Aconfchange_cw30: A_cw30 => A_cw31
   rate = A_cw30 * (44 - 30) * ks_cw
   with ks_cw = 7
594. Aconfchange_ccw30: A_ccw30 => A_ccw31
   rate = A_ccw30 * (44 - 30) * ks_cc
   with ks_cc = 7
595. Aconfchange_cw31: A_cw31 => A_cw32
   rate = A_cw31 * (44 - 31) * ks_cw
   with ks_cw = 7
596. Aconfchange_ccw31: A_ccw31 => A_ccw32
   rate = A_ccw31 * (44 - 31) * ks_cc
   with ks_cc = 7
597. Aconfchange_cw32: A_cw32 => A_cw33
   rate = A_cw32 * (44 - 32) * ks_cw
   with ks_cw = 7
598. Aconfchange_ccw32: A_ccw32 => A_ccw33
   rate = A_ccw32 * (44 - 32) * ks_cc
   with ks_cc = 7
599. Aconfchange_cw33: A_cw33 => A_cw34
   rate = A_cw33 * (44 - 33) * ks_cw
   with ks_cw = 7
600. Aconfchange_ccw33: A_ccw33 => A_ccw34
   rate = A_ccw33 * (44 - 33) * ks_cc
   with ks_cc = 7
601. Aconfchange_cw34: A_cw34 => A_cw35
   rate = A_cw34 * (44 - 34) * ks_cw
   with ks_cw = 7
602. Aconfchange_ccw34: A_ccw34 => A_ccw35
   rate = A_ccw34 * (44 - 34) * ks_cc
   with ks_cc = 7
603. Aconfchange_cw35: A_cw35 => A_cw36
   rate = A_cw35 * (44 - 35) * ks_cw
   with ks_cw = 7
604. Aconfchange_ccw35: A_ccw35 => A_ccw36
   rate = A_ccw35 * (44 - 35) * ks_cc
   with ks_cc = 7
605. Aconfchange_cw36: A_cw36 => A_cw37
   rate = A_cw36 * (44 - 36) * ks_cw
   with ks_cw = 7
606. Aconfchange_ccw36: A_ccw36 => A_ccw37
   rate = A_ccw36 * (44 - 36) * ks_cc
   with ks_cc = 7
607. Aconfchange_cw37: A_cw37 => A_cw38
   rate = A_cw37 * (44 - 37) * ks_cw
   with ks_cw = 7
608. Aconfchange_ccw37: A_ccw37 => A_ccw38
   rate = A_ccw37 * (44 - 37) * ks_cc
   with ks_cc = 7
609. Aconfchange_cw38: A_cw38 => A_cw39
   rate = A_cw38 * (44 - 38) * ks_cw
   with ks_cw = 7
610. Aconfchange_ccw38: A_ccw38 => A_ccw39
   rate = A_ccw38 * (44 - 38) * ks_cc
   with ks_cc = 7
611. Aconfchange_cw39: A_cw39 => A_cw40
   rate = A_cw39 * (44 - 39) * ks_cw
   with ks_cw = 7
612. Aconfchange_ccw39: A_ccw39 => A_ccw40
   rate = A_ccw39 * (44 - 39) * ks_cc
   with ks_cc = 7
613. Aconfchange_cw40: A_cw40 => A_cw41
   rate = A_cw40 * (44 - 40) * ks_cw
   with ks_cw = 7
614. Aconfchange_ccw40: A_ccw40 => A_ccw41
   rate = A_ccw40 * (44 - 40) * ks_cc
   with ks_cc = 7
615. Aconfchange_cw41: A_cw41 => A_cw42
   rate = A_cw41 * (44 - 41) * ks_cw
   with ks_cw = 7
616. Aconfchange_ccw41: A_ccw41 => A_ccw42
   rate = A_ccw41 * (44 - 41) * ks_cc
   with ks_cc = 7
617. Aconfchange_cw42: A_cw42 => A_cw43
   rate = A_cw42 * (44 - 42) * ks_cw
   with ks_cw = 7
618. Aconfchange_ccw42: A_ccw42 => A_ccw43
   rate = A_ccw42 * (44 - 42) * ks_cc
   with ks_cc = 7
619. Aconfchange_cw43: A_cw43 => Stop_cw + A_cw44
   rate = A_cw43 * ks_cw
   with ks_cw = 7
620. Aconfchange_ccw43: A_ccw43 => Stop_ccw + A_ccw44
   rate = A_ccw43 * ks_cc
   with ks_cc = 7
621. Stop_cwtoRev: Stop_cw => (nothing)
   rate = Stop_cw * kstop_cw
   with kstop_cw = 2.48
622. Stop_ccwtoRev: Stop_ccw => (nothing)
   rate = Stop_ccw * kstop_cc
   with kstop_cc = 2.48
623. C_cwtoE_cw0: (nothing) => E_cw0
   modifier: C_cw0 (raises the rate)
   rate = C_cw0 * k20_cw * exp(0 * C_cw)
   with k20_cw = 2.07e-09, C_cw = 0.6
624. C_ccwtoE_ccw0: (nothing) => E_ccw0
   modifier: C_ccw0 (raises the rate)
   rate = C_ccw0 * k20_cc * exp(0 * C_cc)
   with k20_cc = 2.07e-09, C_cc = 0.6
625. C_cwtoE_cw1: (nothing) => E_cw1
   modifier: C_cw1 (raises the rate)
   rate = C_cw1 * k20_cw * exp(1 * C_cw)
   with k20_cw = 2.07e-09, C_cw = 0.6
626. C_ccwtoE_ccw1: (nothing) => E_ccw1
   modifier: C_ccw1 (raises the rate)
   rate = C_ccw1 * k20_cc * exp(1 * C_cc)
   with k20_cc = 2.07e-09, C_cc = 0.6
627. C_cwtoE_cw2: (nothing) => E_cw2
   modifier: C_cw2 (raises the rate)
   rate = C_cw2 * k20_cw * exp(2 * C_cw)
   with k20_cw = 2.07e-09, C_cw = 0.6
628. C_ccwtoE_ccw2: (nothing) => E_ccw2
   modifier: C_ccw2 (raises the rate)
   rate = C_ccw2 * k20_cc * exp(2 * C_cc)
   with k20_cc = 2.07e-09, C_cc = 0.6
629. C_cwtoE_cw3: (nothing) => E_cw3
   modifier: C_cw3 (raises the rate)
   rate = C_cw3 * k20_cw * exp(3 * C_cw)
   with k20_cw = 2.07e-09, C_cw = 0.6
630. C_ccwtoE_ccw3: (nothing) => E_ccw3
   modifier: C_ccw3 (raises the rate)
   rate = C_ccw3 * k20_cc * exp(3 * C_cc)
   with k20_cc = 2.07e-09, C_cc = 0.6
631. C_cwtoE_cw4: (nothing) => E_cw4
   modifier: C_cw4 (raises the rate)
   rate = C_cw4 * k20_cw * exp(4 * C_cw)
   with k20_cw = 2.07e-09, C_cw = 0.6
632. C_ccwtoE_ccw4: (nothing) => E_ccw4
   modifier: C_ccw4 (raises the rate)
   rate = C_ccw4 * k20_cc * exp(4 * C_cc)
   with k20_cc = 2.07e-09, C_cc = 0.6
633. C_cwtoE_cw5: (nothing) => E_cw5
   modifier: C_cw5 (raises the rate)
   rate = C_cw5 * k20_cw * exp(5 * C_cw)
   with k20_cw = 2.07e-09, C_cw = 0.6
634. C_ccwtoE_ccw5: (nothing) => E_ccw5
   modifier: C_ccw5 (raises the rate)
   rate = C_ccw5 * k20_cc * exp(5 * C_cc)
   with k20_cc = 2.07e-09, C_cc = 0.6
635. C_cwtoE_cw6: (nothing) => E_cw6
   modifier: C_cw6 (raises the rate)
   rate = C_cw6 * k20_cw * exp(6 * C_cw)
   with k20_cw = 2.07e-09, C_cw = 0.6
636. C_ccwtoE_ccw6: (nothing) => E_ccw6
   modifier: C_ccw6 (raises the rate)
   rate = C_ccw6 * k20_cc * exp(6 * C_cc)
   with k20_cc = 2.07e-09, C_cc = 0.6
637. C_cwtoE_cw7: (nothing) => E_cw7
   modifier: C_cw7 (raises the rate)
   rate = C_cw7 * k20_cw * exp(7 * C_cw)
   with k20_cw = 2.07e-09, C_cw = 0.6
638. C_ccwtoE_ccw7: (nothing) => E_ccw7
   modifier: C_ccw7 (raises the rate)
   rate = C_ccw7 * k20_cc * exp(7 * C_cc)
   with k20_cc = 2.07e-09, C_cc = 0.6
639. C_cwtoE_cw8: (nothing) => E_cw8
   modifier: C_cw8 (raises the rate)
   rate = C_cw8 * k20_cw * exp(8 * C_cw)
   with k20_cw = 2.07e-09, C_cw = 0.6
640. C_ccwtoE_ccw8: (nothing) => E_ccw8
   modifier: C_ccw8 (raises the rate)
   rate = C_ccw8 * k20_cc * exp(8 * C_cc)
   with k20_cc = 2.07e-09, C_cc = 0.6
641. C_cwtoE_cw9: (nothing) => E_cw9
   modifier: C_cw9 (raises the rate)
   rate = C_cw9 * k20_cw * exp(9 * C_cw)
   with k20_cw = 2.07e-09, C_cw = 0.6
642. C_ccwtoE_ccw9: (nothing) => E_ccw9
   modifier: C_ccw9 (raises the rate)
   rate = C_ccw9 * k20_cc * exp(9 * C_cc)
   with k20_cc = 2.07e-09, C_cc = 0.6
643. C_cwtoE_cw10: (nothing) => E_cw10
   modifier: C_cw10 (raises the rate)
   rate = C_cw10 * k20_cw * exp(10 * C_cw)
   with k20_cw = 2.07e-09, C_cw = 0.6
644. C_ccwtoE_ccw10: (nothing) => E_ccw10
   modifier: C_ccw10 (raises the rate)
   rate = C_ccw10 * k20_cc * exp(10 * C_cc)
   with k20_cc = 2.07e-09, C_cc = 0.6
645. C_cwtoE_cw11: (nothing) => E_cw11
   modifier: C_cw11 (raises the rate)
   rate = C_cw11 * k20_cw * exp(11 * C_cw)
   with k20_cw = 2.07e-09, C_cw = 0.6
646. C_ccwtoE_ccw11: (nothing) => E_ccw11
   modifier: C_ccw11 (raises the rate)
   rate = C_ccw11 * k20_cc * exp(11 * C_cc)
   with k20_cc = 2.07e-09, C_cc = 0.6
647. C_cwtoE_cw12: (nothing) => E_cw12
   modifier: C_cw12 (raises the rate)
   rate = C_cw12 * k20_cw * exp(12 * C_cw)
   with k20_cw = 2.07e-09, C_cw = 0.6
648. C_ccwtoE_ccw12: (nothing) => E_ccw12
   modifier: C_ccw12 (raises the rate)
   rate = C_ccw12 * k20_cc * exp(12 * C_cc)
   with k20_cc = 2.07e-09, C_cc = 0.6
649. C_cwtoE_cw13: (nothing) => E_cw13
   modifier: C_cw13 (raises the rate)
   rate = C_cw13 * k20_cw * exp(13 * C_cw)
   with k20_cw = 2.07e-09, C_cw = 0.6
650. C_ccwtoE_ccw13: (nothing) => E_ccw13
   modifier: C_ccw13 (raises the rate)
   rate = C_ccw13 * k20_cc * exp(13 * C_cc)
   with k20_cc = 2.07e-09, C_cc = 0.6
651. C_cwtoE_cw14: (nothing) => E_cw14
   modifier: C_cw14 (raises the rate)
   rate = C_cw14 * k20_cw * exp(14 * C_cw)
   with k20_cw = 2.07e-09, C_cw = 0.6
652. C_ccwtoE_ccw14: (nothing) => E_ccw14
   modifier: C_ccw14 (raises the rate)
   rate = C_ccw14 * k20_cc * exp(14 * C_cc)
   with k20_cc = 2.07e-09, C_cc = 0.6
653. C_cwtoE_cw15: (nothing) => E_cw15
   modifier: C_cw15 (raises the rate)
   rate = C_cw15 * k20_cw * exp(15 * C_cw)
   with k20_cw = 2.07e-09, C_cw = 0.6
654. C_ccwtoE_ccw15: (nothing) => E_ccw15
   modifier: C_ccw15 (raises the rate)
   rate = C_ccw15 * k20_cc * exp(15 * C_cc)
   with k20_cc = 2.07e-09, C_cc = 0.6
655. C_cwtoE_cw16: (nothing) => E_cw16
   modifier: C_cw16 (raises the rate)
   rate = C_cw16 * k20_cw * exp(16 * C_cw)
   with k20_cw = 2.07e-09, C_cw = 0.6
656. C_ccwtoE_ccw16: (nothing) => E_ccw16
   modifier: C_ccw16 (raises the rate)
   rate = C_ccw16 * k20_cc * exp(16 * C_cc)
   with k20_cc = 2.07e-09, C_cc = 0.6
657. C_cwtoE_cw17: (nothing) => E_cw17
   modifier: C_cw17 (raises the rate)
   rate = C_cw17 * k20_cw * exp(17 * C_cw)
   with k20_cw = 2.07e-09, C_cw = 0.6
658. C_ccwtoE_ccw17: (nothing) => E_ccw17
   modifier: C_ccw17 (raises the rate)
   rate = C_ccw17 * k20_cc * exp(17 * C_cc)
   with k20_cc = 2.07e-09, C_cc = 0.6
659. C_cwtoE_cw18: (nothing) => E_cw18
   modifier: C_cw18 (raises the rate)
   rate = C_cw18 * k20_cw * exp(18 * C_cw)
   with k20_cw = 2.07e-09, C_cw = 0.6
660. C_ccwtoE_ccw18: (nothing) => E_ccw18
   modifier: C_ccw18 (raises the rate)
   rate = C_ccw18 * k20_cc * exp(18 * C_cc)
   with k20_cc = 2.07e-09, C_cc = 0.6
661. C_cwtoE_cw19: (nothing) => E_cw19
   modifier: C_cw19 (raises the rate)
   rate = C_cw19 * k20_cw * exp(19 * C_cw)
   with k20_cw = 2.07e-09, C_cw = 0.6
662. C_ccwtoE_ccw19: (nothing) => E_ccw19
   modifier: C_ccw19 (raises the rate)
   rate = C_ccw19 * k20_cc * exp(19 * C_cc)
   with k20_cc = 2.07e-09, C_cc = 0.6
663. C_cwtoE_cw20: (nothing) => E_cw20
   modifier: C_cw20 (raises the rate)
   rate = C_cw20 * k20_cw * exp(20 * C_cw)
   with k20_cw = 2.07e-09, C_cw = 0.6
664. C_ccwtoE_ccw20: (nothing) => E_ccw20
   modifier: C_ccw20 (raises the rate)
   rate = C_ccw20 * k20_cc * exp(20 * C_cc)
   with k20_cc = 2.07e-09, C_cc = 0.6
665. C_cwtoE_cw21: (nothing) => E_cw21
   modifier: C_cw21 (raises the rate)
   rate = C_cw21 * k20_cw * exp(21 * C_cw)
   with k20_cw = 2.07e-09, C_cw = 0.6
666. C_ccwtoE_ccw21: (nothing) => E_ccw21
   modifier: C_ccw21 (raises the rate)
   rate = C_ccw21 * k20_cc * exp(21 * C_cc)
   with k20_cc = 2.07e-09, C_cc = 0.6
667. C_cwtoE_cw22: (nothing) => E_cw22
   modifier: C_cw22 (raises the rate)
   rate = C_cw22 * k20_cw * exp(22 * C_cw)
   with k20_cw = 2.07e-09, C_cw = 0.6
668. C_ccwtoE_ccw22: (nothing) => E_ccw22
   modifier: C_ccw22 (raises the rate)
   rate = C_ccw22 * k20_cc * exp(22 * C_cc)
   with k20_cc = 2.07e-09, C_cc = 0.6
669. C_cwtoE_cw23: (nothing) => E_cw23
   modifier: C_cw23 (raises the rate)
   rate = C_cw23 * k20_cw * exp(23 * C_cw)
   with k20_cw = 2.07e-09, C_cw = 0.6
670. C_ccwtoE_ccw23: (nothing) => E_ccw23
   modifier: C_ccw23 (raises the rate)
   rate = C_ccw23 * k20_cc * exp(23 * C_cc)
   with k20_cc = 2.07e-09, C_cc = 0.6
671. C_cwtoE_cw24: (nothing) => E_cw24
   modifier: C_cw24 (raises the rate)
   rate = C_cw24 * k20_cw * exp(24 * C_cw)
   with k20_cw = 2.07e-09, C_cw = 0.6
672. C_ccwtoE_ccw24: (nothing) => E_ccw24
   modifier: C_ccw24 (raises the rate)
   rate = C_ccw24 * k20_cc * exp(24 * C_cc)
   with k20_cc = 2.07e-09, C_cc = 0.6
673. C_cwtoE_cw25: (nothing) => E_cw25
   modifier: C_cw25 (raises the rate)
   rate = C_cw25 * k20_cw * exp(25 * C_cw)
   with k20_cw = 2.07e-09, C_cw = 0.6
674. C_ccwtoE_ccw25: (nothing) => E_ccw25
   modifier: C_ccw25 (raises the rate)
   rate = C_ccw25 * k20_cc * exp(25 * C_cc)
   with k20_cc = 2.07e-09, C_cc = 0.6
675. C_cwtoE_cw26: (nothing) => E_cw26
   modifier: C_cw26 (raises the rate)
   rate = C_cw26 * k20_cw * exp(26 * C_cw)
   with k20_cw = 2.07e-09, C_cw = 0.6
676. C_ccwtoE_ccw26: (nothing) => E_ccw26
   modifier: C_ccw26 (raises the rate)
   rate = C_ccw26 * k20_cc * exp(26 * C_cc)
   with k20_cc = 2.07e-09, C_cc = 0.6
677. C_cwtoE_cw27: (nothing) => E_cw27
   modifier: C_cw27 (raises the rate)
   rate = C_cw27 * k20_cw * exp(27 * C_cw)
   with k20_cw = 2.07e-09, C_cw = 0.6
678. C_ccwtoE_ccw27: (nothing) => E_ccw27
   modifier: C_ccw27 (raises the rate)
   rate = C_ccw27 * k20_cc * exp(27 * C_cc)
   with k20_cc = 2.07e-09, C_cc = 0.6
679. C_cwtoE_cw28: (nothing) => E_cw28
   modifier: C_cw28 (raises the rate)
   rate = C_cw28 * k20_cw * exp(28 * C_cw)
   with k20_cw = 2.07e-09, C_cw = 0.6
680. C_ccwtoE_ccw28: (nothing) => E_ccw28
   modifier: C_ccw28 (raises the rate)
   rate = C_ccw28 * k20_cc * exp(28 * C_cc)
   with k20_cc = 2.07e-09, C_cc = 0.6
681. C_cwtoE_cw29: (nothing) => E_cw29
   modifier: C_cw29 (raises the rate)
   rate = C_cw29 * k20_cw * exp(29 * C_cw)
   with k20_cw = 2.07e-09, C_cw = 0.6
682. C_ccwtoE_ccw29: (nothing) => E_ccw29
   modifier: C_ccw29 (raises the rate)
   rate = C_ccw29 * k20_cc * exp(29 * C_cc)
   with k20_cc = 2.07e-09, C_cc = 0.6
683. C_cwtoE_cw30: (nothing) => E_cw30
   modifier: C_cw30 (raises the rate)
   rate = C_cw30 * k20_cw * exp(30 * C_cw)
   with k20_cw = 2.07e-09, C_cw = 0.6
684. C_ccwtoE_ccw30: (nothing) => E_ccw30
   modifier: C_ccw30 (raises the rate)
   rate = C_ccw30 * k20_cc * exp(30 * C_cc)
   with k20_cc = 2.07e-09, C_cc = 0.6
685. C_cwtoE_cw31: (nothing) => E_cw31
   modifier: C_cw31 (raises the rate)
   rate = C_cw31 * k20_cw * exp(31 * C_cw)
   with k20_cw = 2.07e-09, C_cw = 0.6
686. C_ccwtoE_ccw31: (nothing) => E_ccw31
   modifier: C_ccw31 (raises the rate)
   rate = C_ccw31 * k20_cc * exp(31 * C_cc)
   with k20_cc = 2.07e-09, C_cc = 0.6
687. C_cwtoE_cw32: (nothing) => E_cw32
   modifier: C_cw32 (raises the rate)
   rate = C_cw32 * k20_cw * exp(32 * C_cw)
   with k20_cw = 2.07e-09, C_cw = 0.6
688. C_ccwtoE_ccw32: (nothing) => E_ccw32
   modifier: C_ccw32 (raises the rate)
   rate = C_ccw32 * k20_cc * exp(32 * C_cc)
   with k20_cc = 2.07e-09, C_cc = 0.6
689. C_cwtoE_cw33: (nothing) => E_cw33
   modifier: C_cw33 (raises the rate)
   rate = C_cw33 * k20_cw * exp(33 * C_cw)
   with k20_cw = 2.07e-09, C_cw = 0.6
690. C_ccwtoE_ccw33: (nothing) => E_ccw33
   modifier: C_ccw33 (raises the rate)
   rate = C_ccw33 * k20_cc * exp(33 * C_cc)
   with k20_cc = 2.07e-09, C_cc = 0.6
691. C_cwtoE_cw34: (nothing) => E_cw34
   modifier: C_cw34 (raises the rate)
   rate = C_cw34 * k20_cw * exp(34 * C_cw)
   with k20_cw = 2.07e-09, C_cw = 0.6
692. C_ccwtoE_ccw34: (nothing) => E_ccw34
   modifier: C_ccw34 (raises the rate)
   rate = C_ccw34 * k20_cc * exp(34 * C_cc)
   with k20_cc = 2.07e-09, C_cc = 0.6
693. C_cwtoE_cw35: (nothing) => E_cw35
   modifier: C_cw35 (raises the rate)
   rate = C_cw35 * k20_cw * exp(35 * C_cw)
   with k20_cw = 2.07e-09, C_cw = 0.6
694. C_ccwtoE_ccw35: (nothing) => E_ccw35
   modifier: C_ccw35 (raises the rate)
   rate = C_ccw35 * k20_cc * exp(35 * C_cc)
   with k20_cc = 2.07e-09, C_cc = 0.6
695. C_cwtoE_cw36: (nothing) => E_cw36
   modifier: C_cw36 (raises the rate)
   rate = C_cw36 * k20_cw * exp(36 * C_cw)
   with k20_cw = 2.07e-09, C_cw = 0.6
696. C_ccwtoE_ccw36: (nothing) => E_ccw36
   modifier: C_ccw36 (raises the rate)
   rate = C_ccw36 * k20_cc * exp(36 * C_cc)
   with k20_cc = 2.07e-09, C_cc = 0.6
697. C_cwtoE_cw37: (nothing) => E_cw37
   modifier: C_cw37 (raises the rate)
   rate = C_cw37 * k20_cw * exp(37 * C_cw)
   with k20_cw = 2.07e-09, C_cw = 0.6
698. C_ccwtoE_ccw37: (nothing) => E_ccw37
   modifier: C_ccw37 (raises the rate)
   rate = C_ccw37 * k20_cc * exp(37 * C_cc)
   with k20_cc = 2.07e-09, C_cc = 0.6
699. C_cwtoE_cw38: (nothing) => E_cw38
   modifier: C_cw38 (raises the rate)
   rate = C_cw38 * k20_cw * exp(38 * C_cw)
   with k20_cw = 2.07e-09, C_cw = 0.6
700. C_ccwtoE_ccw38: (nothing) => E_ccw38
   modifier: C_ccw38 (raises the rate)
   rate = C_ccw38 * k20_cc * exp(38 * C_cc)
   with k20_cc = 2.07e-09, C_cc = 0.6
701. C_cwtoE_cw39: (nothing) => E_cw39
   modifier: C_cw39 (raises the rate)
   rate = C_cw39 * k20_cw * exp(39 * C_cw)
   with k20_cw = 2.07e-09, C_cw = 0.6
702. C_ccwtoE_ccw39: (nothing) => E_ccw39
   modifier: C_ccw39 (raises the rate)
   rate = C_ccw39 * k20_cc * exp(39 * C_cc)
   with k20_cc = 2.07e-09, C_cc = 0.6
703. C_cwtoE_cw40: (nothing) => E_cw40
   modifier: C_cw40 (raises the rate)
   rate = C_cw40 * k20_cw * exp(40 * C_cw)
   with k20_cw = 2.07e-09, C_cw = 0.6
704. C_ccwtoE_ccw40: (nothing) => E_ccw40
   modifier: C_ccw40 (raises the rate)
   rate = C_ccw40 * k20_cc * exp(40 * C_cc)
   with k20_cc = 2.07e-09, C_cc = 0.6
705. C_cwtoE_cw41: (nothing) => E_cw41
   modifier: C_cw41 (raises the rate)
   rate = C_cw41 * k20_cw * exp(41 * C_cw)
   with k20_cw = 2.07e-09, C_cw = 0.6
706. C_ccwtoE_ccw41: (nothing) => E_ccw41
   modifier: C_ccw41 (raises the rate)
   rate = C_ccw41 * k20_cc * exp(41 * C_cc)
   with k20_cc = 2.07e-09, C_cc = 0.6
707. C_cwtoE_cw42: (nothing) => E_cw42
   modifier: C_cw42 (raises the rate)
   rate = C_cw42 * k20_cw * exp(42 * C_cw)
   with k20_cw = 2.07e-09, C_cw = 0.6
708. C_ccwtoE_ccw42: (nothing) => E_ccw42
   modifier: C_ccw42 (raises the rate)
   rate = C_ccw42 * k20_cc * exp(42 * C_cc)
   with k20_cc = 2.07e-09, C_cc = 0.6
709. C_cwtoE_cw43: (nothing) => E_cw43
   modifier: C_cw43 (raises the rate)
   rate = C_cw43 * k20_cw * exp(43 * C_cw)
   with k20_cw = 2.07e-09, C_cw = 0.6
710. C_ccwtoE_ccw43: (nothing) => E_ccw43
   modifier: C_ccw43 (raises the rate)
   rate = C_ccw43 * k20_cc * exp(43 * C_cc)
   with k20_cc = 2.07e-09, C_cc = 0.6
711. C_cwtoE_cw44: (nothing) => E_cw44
   modifier: C_cw44 (raises the rate)
   rate = C_cw44 * k20_cw * exp(44 * C_cw)
   with k20_cw = 2.07e-09, C_cw = 0.6
712. C_ccwtoE_ccw44: (nothing) => E_ccw44
   modifier: C_ccw44 (raises the rate)
   rate = C_ccw44 * k20_cc * exp(44 * C_cc)
   with k20_cc = 2.07e-09, C_cc = 0.6
713. Start_cwtoR_cw0: Start_cw => R_cw0
   modifiers: Esum_cw (lowers the rate), E_cw0
   rate = Start_cw * kstop_cw * E_cw0 / Esum_cw
   with kstop_cw = 2.48
714. Start_ccwtoR_ccw0: Start_ccw => R_ccw0
   modifiers: Esum_ccw (lowers the rate), E_ccw0
   rate = Start_ccw * kstop_cc * E_ccw0 / Esum_ccw
   with kstop_cc = 2.48
715. Start_cwtoR_cw1: Start_cw => R_cw1
   modifiers: Esum_cw (lowers the rate), E_cw1
   rate = Start_cw * kstop_cw * E_cw1 / Esum_cw
   with kstop_cw = 2.48